Relations of Homo sapiens ZFPM2 in Comparative Toxicogenomics Database, through Pathway Commons
This database curates links between chemicals and genes. Its gene-to-gene pairs are inferred by rule, often only because both genes are linked to the same chemical, so the cited papers may not show a direct effect.

ZFPM2 has its expression controlled by NOG [PMID 27188386].
ZFPM2 is affected by 1,1,1-Trichloro-2-(o-chlorophenyl)-2-(p-chlorophenyl)ethane [PMID 30822522]; 2-palmitoylglycerol [PMID 37199045]; 4,4'-sulfonyldiphenol [PMID 31601247]; Arsenic Trioxide [PMID 22521957]; CGP 52608 [PMID 28238834]; DDT [PMID 30822522]; Delta(9)-tetrahydrocannabinol [PMID 29691375]; aflatoxin B1 [PMID 27153756, 30157460]; all-trans-retinoic acid [PMID 21934132, 34742744]; aristolochic acid A [PMID 33212167]; benzo[a]pyrene [PMID 27901495]; benzo[a]pyrene diol epoxide I [PMID 20382639]; bisphenol A [PMID 25181051, 29275510]; cyclosporin A [PMID 20106945]; cytarabine [PMID 21198554]; dorsomorphin [PMID 27188386]; doxorubicin [PMID 29803840]; formaldehyde [PMID 20655997]; fulvestrant [PMID 31601247]; genistein [PMID 15256057]; malathion [PMID 37047231]; methylmercury chloride [PMID 28001369]; nickel atom [PMID 25583101]; nickel dichloride [PMID 17312168]; p-chloromercuribenzoic acid [PMID 26272509, 27188386].
ZFPM2 is affected by paracetamol [PMID 22230336]; phenylmercury acetate [PMID 26272509, 27188386]; silicon dioxide [PMID 25351596]; sodium arsenite [PMID 28589171]; testosterone [PMID 33359661]; trichostatin A [PMID 24935251]; valproic acid [PMID 23179753, 24935251, 26272509, 27188386, 28001369].
ZFPM2 is in a complex with RORA.